Fibroblast Growth Factor Receptor (FGFR) structure, ligand binding and signaling
The Emerging Role of the FGF/FGFR Pathway in Gastrointestinal Stromal Tumor. Annalisa Astolfi, et al. Int J Mol Sci. 2020 May;21(9):3313. PMC7246647, F1

Fibroblast Growth Factor Receptor (FGFR) structure, ligand binding and signaling. Schematic representations of FGF receptor tyrosine kinase structure, composed of several domains including three extracellular immunoglobulin-like domains (IgI, IgII, and IgIII) and the acid-box, a transmembrane domain, and two intracellular tyrosine kinase domains (TK1 and TK2). The basic structure of the FGF/FGFR complex includes two receptor molecules, two FGFs, and one heparan sulphate proteoglycan (HSPG) chain. The signal transduction network activates four key downstream pathways: RAS/RAF/MAPK, PI3K/AKT, STATs and PLCγ.

Candidate Homo sapiens genes, from OCR of the figure and alias matching: IGL, GRB2, TK1, GAB1, TK2
